A biochemical reaction

Equation
4-Phospho-D-threonate + NAD+ <=> Glycerone phosphate + NADH + CO2 + H+

Compounds
* NAD+ (C00003, C21H28N7O14P2)
* NADH (C00004, C21H29N7O14P2)
* CO2 (C00011, CO2)
* H+ (C00080, H)
* Glycerone phosphate (C00111, C3H7O6P)
* 4-Phospho-D-threonate (C21585, C4H9O8P)

Substrate-product pairs
* Glycerone phosphate / 4-Phospho-D-threonate (RC03485)

Name of this reaction: 4-phospho-D-threonate:NAD+ 3-oxidoreductase
KEGG reaction R11724

Enzymes
* 4-phospho-D-threonate 3-dehydrogenase (EC 1.1.1.408)

Cross-references
* RHEA: 52399
